Reduced FMN + Oxygen <=> Dimethylbenzimidazole + D-Erythrose 4-phosphate + H2O
KEGG reaction R09083

[Equation]
Reduced FMN + Oxygen <=> Dimethylbenzimidazole + D-Erythrose 4-phosphate + H2O

[Compounds]
- H2O (C00001, H2O)
- Oxygen (C00007, O2)
- D-Erythrose 4-phosphate (C00279, C4H9O7P)
- Reduced FMN (C01847, C17H23N4O9P)
- Dimethylbenzimidazole (C03114, C9H10N2)

[Substrate-product pairs]
- D-Erythrose 4-phosphate / Reduced FMN (RC00435)
- Reduced FMN / Dimethylbenzimidazole (RC02413)

[Pathways]
- Riboflavin metabolism (map00740)
- Metabolic pathways (map01100)
- Biosynthesis of cofactors (map01240)

[Enzymes]
- 1.14.99.41 Transferred to (EC 1.13.11.79)

[Orthologs]
- 5,6-dimethylbenzimidazole synthase (bluB, K04719)

[Comment]
- incomplete reaction

[Cross-references]
- RHEA: 27348
